Fcer1g: innate immunity interactions
Curated in InnateDB. Organism: Mus musculus.

- Fcer1g interacts with Clec4e (physical association; Clec4e dna). anti bait coimmunoprecipitation, B cell, B-cell lymphoma cell, PMID 22689578; anti bait coimmunoprecipitation, epithelial cell, embryonic kidney cell line, PMID 18776906; anti tag coimmunoprecipitation, epithelial cell, embryonic kidney cell line, PMID 18776906
- Jak2 interacts with Fcer1g (physical association). anti tag coimmunoprecipitation, epithelial cell, embryonic kidney cell line, PMID 24608040